DovD, Epoxide expandase (Cyclase) (MITE MITE0000283; uniprot A0A1V6NP10, genpept OQD66319.1)

Catalyzes the regioselective rearrangement of the 10,11-epoxide into a 2,5-dihydrofuran ring via ring expansion.

Reaction 1: cyclization, ring expansion. Conversion of a 10,11-epoxide polyene intermediate into a tetrahydrofuran (2,5-dihydrofuran) derivative.
  CC(=CC(C)=CC1(C)OC1C)C=C(C)C=C(C)c1oc(=O)c(C)c(O)c1C => CC(=CC(C)=CC1=C(C)C(C)OC1)C=C(C)c1oc(=O)c(C)c(O)c1C (Transformation of epoxide to intermediate 2,5-dihydrofuran.) [intermediate]
  reaction SMARTS: [#6:1]1(-[#6:8]):[#6:2](=[#8:7]):[#8:3]:[#6:4](-[#6:11](=[#6:13]-[#6:14](-[#6:16])=[#6:15]-[#6:17](-[#6:19])=[#6:18]-[#6:20](-[#6:22])=[#6:21]-[#6:23]2(-[#8:27]-[#6:24]-2-[#6])-[#6:25])-[#6:12]):[#6:5](-[#6:10]):[#6:6]:1-[#8:9]>>[#6:1]1(-[#6:8]):[#6:2](=[#8:7]):[#8:3]:[#6:4](-[#6:11](=[#6:13]-[#6:14](-[#6:16])=[#6:15]-[#6:17](-[#6:19])=[#6:18]-[#6:20]2=[#6:21](-[#6:22])-[#6:23](-[#6:25])-[#8:27]-[#6:24]-2)-[#6:12]):[#6:5](-[#6:10]):[#6:6]:1-[#8:9]
  EC 5.5.1
  evidence: Heterologous expression, In vitro assay, Knock-out studies; doi:10.1039/D5SC03423J

References: doi:10.1039/D5SC03423J